Organism: Dictyostelium discoideum
Source: Gene Ontology annotations (dictyBase)

Activated targets (1):
- pkbA (P54644), AKT family protein kinase: target of protein kinase activator activity, direct assay, PMID 20493808

Repressed targets (1):
- erkB (Q54QB1), ERK subfamily protein kinase: target of protein kinase inhibitor activity, mutant phenotype, PMID 9020088

Targets with no stated sign (1):
- rasC (P32253), Ras GTPase: target of guanyl-nucleotide exchange factor activity, direct assay, PMID 17380187; target of guanyl-nucleotide exchange factor activity, mutant phenotype, PMID 20493808

Protein: gefA
Regulator gene: DDB_G0284329, Ras guanine nucleotide exchange factor
